CCR9: innate immunity interactions
Curated in InnateDB. Organism: Homo sapiens.

GATA3 physically associates with the CCR9 gene (physical association; CCR9 DNA). chromatin immunoprecipitation assay, T-helper 1 cell, peripheral blood, PMID 23232398
GATA3 physically associates with the CCR9 gene (physical association; CCR9 DNA). chromatin immunoprecipitation assay, T-helper 2 cell, peripheral blood, PMID 23232398
TBX21 (T-bet) physically associates with the CCR9 gene (physical association; CCR9 DNA). chromatin immunoprecipitation assay, T-helper 1 cell, peripheral blood, PMID 23232398